EIF2B2 (eukaryotic translation initiation factor 2B, subunit 2 beta, 39kDa)
Signalling relations curated in SPIKE. Organism: Homo sapiens.

- Member of: eIF2B subunits complex (complex)
- Interacts with: CCT3 (IP) [PMID 16169070]; EIF2B4 (IP) [PMID 16189514]; EIF2B3 (IP) [PMID 16189514]; NCK1 (IP) [PMID 16189514]